Sphingosine 1-phosphate (S1P) generation and ALI-associated single-nucleotide polymorphism (SNPs) in the S1P biosynthetic pathway
Genomic Investigations into Acute Inflammatory Lung Injury. Joe G. N. Garcia. Proc Am Thorac Soc. 2011 May 1;8(2):167-172. PMC3131835, F3

Sphingosine 1-phosphate (S1P) generation and ALI-associated single-nucleotide polymorphism (SNPs) in the S1P biosynthetic pathway. S1P is a lipid mediator that essentially promotes lung endothelial barrier function. It is generated by the action sphingosine kinase and metabolized by sphingosine lyase. S1P-mediated ligation of its receptors results in increased tyrosine phosphorylation of cortactin, its rapid mobilization to the periphery, and interaction with myosin light chain (MLC) kinase (MLCK), finally culminating in enhanced endothelial cell barrier function. The SNPs associated with MLCK correlate to ALI susceptibility. The other modulators of this pathway are endothelial protein C receptor (EPCR) () and CD44 () via S1PR1 transactivation. Despite the fact that TNF, a cytokine that is elevated in lung injury, is known to promote S1P synthesis, endothelial cell (EC) barrier may still remain compromised, due to insufficient S1P buildup, or due to the negative regulatory SNPs in MYLK.

Candidate Homo sapiens genes, from OCR of the figure and alias matching: TNF, S1PR1, S1PR3, CD44
